Causal activity model. Organism: Homo sapiens.

1. Gq/11-coupled serotonin receptor activity, enabled by HTR2C [direct assay: PMID 29398112]
   input: GNAQ [PMID 29398112]
   occurs in: plasma membrane [PMID 12970106, PMID 18703043]
   part of: phospholipase C-activating serotonin receptor signaling pathway [PMID 29398112]
   small-molecule activator (+): serotonin(1+)
   directly positively regulates (+) step 2 (GNAQ G protein activity) [direct assay: PMID 29398112]
2. G protein activity, enabled by GNAQ [direct assay: PMID 37991948]
   input: PLCB3 [PMID 37991948]
   occurs in: plasma membrane [PMID 19001095]
   part of: phospholipase C-activating serotonin receptor signaling pathway [PMID 37991948]
   directly positively regulates (+) step 3 (PLCB3 phosphatidylinositol-4,5-bisphosphate phospholipase C activity) [direct assay: PMID 37991948]
3. phosphatidylinositol-4,5-bisphosphate phospholipase C activity, enabled by PLCB3 [direct assay: PMID 9188725]
   occurs in: cytoplasm [PMID 29122926]
   output: 1D-myo-inositol 1,4,5-trisphosphate(6-) [PMID 9188725]; 1,2-diacyl-sn-glycerol [PMID 9188725]
   part of: phospholipase C-activating serotonin receptor signaling pathway [PMID 20966218]

Gene products: GNAQ, HTR2C, PLCB3

Model: HTR2C-mediated serotonin signaling via G-alpha-q (phospholipase c-activating, IP3, DAG) (Human)